tRNA modification GTPase MnmE (gene MNME, UniProt Q5PKU1, HMDBP13550)

Organism: Salmonella enterica subsp. enterica serovar Paratyphi A str. ATCC 9150
EC: 3.6.-.-
Specific function: Exhibits a very high intrinsic GTPase hydrolysis rate. Involved in the addition of a carboxymethylaminomethyl (cmnm) group at the wobble position (U34) of certain tRNAs, forming tRNA-cmnm(5)s(2)U34.
Domains: MMR_HSR1 (PF01926), TrmE_N (PF10396), MnmE_helical (PF12631)

Associated metabolites
Formyltetrahydrofolate

Gene Ontology
Biological process: tRNA modification
Cellular component: cytoplasm
Molecular function: metal ion binding; GTPase activity; GTP binding

References
PMID 15531882